Pentose phosphate pathway in Bacteroides fragilis (strain YCH46)

Class: Carbohydrate degradation

Sub-pathway: D-glyceraldehyde 3-phosphate and beta-D-fructose 6-phosphate from D-ribose 5-phosphate and D-xylulose 5-phosphate (non-oxidative stage)
Step 2 of 3: Transaldolase, gene tal (BF3242), UniProt Q64R94, EC 2.2.1.2
  D-sedoheptulose 7-phosphate + D-glyceraldehyde 3-phosphate = D-erythrose 4-phosphate + beta-D-fructose 6-phosphate [RHEA:17053]
  Location: Cytoplasm
  Function: Transaldolase involved in the non-oxidative phase in the pentose phosphate pathway. Catalyzes the reversible conversion of sedoheptulose-7-phosphate and D-glyceraldehyde 3-phosphate into erythrose-4-phosphate and beta-D-fructose 6-phosphate. Transaldolase is important for the balance of metabolites in the pentose-phosphate pathway.
  Evidence for the pathway: by sequence model
